Organism: Homo sapiens
Type: enzyme
General function: Involved in monooxygenase activity
Domains: p450 (PF00067)

Associated metabolites:
Androstenedione

Gene Ontology:
Function: oxidoreductase activity; transition metal ion binding; catalytic activity; binding; metal ion binding; cation binding; electron carrier activity; iron ion binding; monooxygenase activity; heme binding; ion binding
Process: oxidation reduction; metabolic process

References:
PMID 11181995

Protein: Cytochrome P450, family 17, subfamily A, polypeptide 1 (gene CYP17A1, UniProt Q1HB44, HMDBP09118, locus 10q24.3); also called SubName: cDNA FLJ78498, highly similar to Homo sapiens cytochrome P450, family 17, subfamily A, polypeptide 1 (CYP17A1), mRNA